cytochrome c biosynthetic process (GO:1903607)
GO-CAM causal activity model. Organism: Schizosaccharomyces pombe.

Activities in causal order:
1. oxidoreductase activity, enabled by cyc2 [author statement supported by traceable reference: PMID  22257001]
   ferriheme b (located in mitochondrial intermembrane space) => heme b (located in mitochondrial intermembrane space) [GO_REF:0000033]
   occurs in: extrinsic component of mitochondrial inner membrane [GO_REF:0000024]
   part of: cytochrome c biosynthetic process [GO_REF:0000024]
2. holocytochrome-c synthase activity, enabled by cyt2 [biological aspect of ancestor: GO_REF:0000033]
   input: heme b (located in mitochondrial intermembrane space)
   occurs in: mitochondrial intermembrane space [GO_REF:0000024]
   part of: cytochrome c biosynthetic process [GO_REF:0000111]
   is constitutively upstream of step 3 (cyt1 quinol-cytochrome-c reductase activity) [biological aspect of ancestor: GO_REF:0000033]
3. quinol-cytochrome-c reductase activity, enabled by cyt1 [sequence orthology: GO_REF:0000024]
   occurs in: mitochondrial inner membrane [GO_REF:0000033]
   part of: mitochondrial electron transport, ubiquinol to cytochrome c [GO_REF:0000033]
4. holocytochrome-c synthase activity, enabled by cyc3 [biological aspect of ancestor: GO_REF:0000033]
   heme b (located in mitochondrial intermembrane space) => cyc1 [GO_REF:0000033]
   occurs in: mitochondrial intermembrane space [GO_REF:0000024]
   part of: cytochrome c biosynthetic process [GO_REF:0000111]
   is constitutively upstream of step 5 (cyc1 electron transfer activity) [biological aspect of ancestor: GO_REF:0000033]
5. electron transfer activity, enabled by cyc1 [biological aspect of ancestor: GO_REF:0000033]
   occurs in: mitochondrial intermembrane space [GO_REF:0000033]
   part of: mitochondrial electron transport, ubiquinol to cytochrome c [GO_REF:0000033]

Gene products: cyc1, cyc2, cyc3, cyt1, cyt2